Heterotrimeric G protein complex (GNAS-L, GNB5, GNG8)
Homo sapiens, CORUM

GNAS is alternatively spliced, the variant in this complex is GNAS-L.

Synonyms: GNAS-L-GNB5-GNG8 complex; G protein alpha-beta-gamma trimer; G-protein alpha(s)-L-beta5-gamma8 complex
Functions: heterotrimeric G-protein complex; signal transduction; regulation of G protein-coupled receptor signaling pathway
Cell line: Sf9 cells
Purification: coimmunoprecipitation
Reference: PMID 25733868

Subunits (3):
- GNG8 (G protein subunit gamma 8): Guanine nucleotide-binding protein G(I)/G(S)/G(O) subunit gamma-8
- GNB5 (G protein subunit beta 5): Guanine nucleotide-binding protein subunit beta-5
- GNAS (GNAS complex locus): Guanine nucleotide-binding protein G(s) subunit alpha isoforms short
